Relations of Homo sapiens MIR653 in Comparative Toxicogenomics Database, through Pathway Commons

MIR653 is affected by 17beta-estradiol [PMID 22113133]; atrazine [PMID 36498866]; chromium(6+) [PMID 35101437]; vinclozolin [PMID 36498866].